#  succinate-semialdehyde dehydrogenase (NADP+) (Methylmalonate-semialdehyde dehydrogenase [acylating], mitochondrial, ALDH6B2, UniProt Q0WM29)

Organism: Arabidopsis thaliana
EC: 1.2.1.27
Copies in the complex: 4

## Reactions catalysed
Succinic acid semialdehyde + Water + NADP => NADPH + 2 Hydrogen Ion + Succinic acid